A KEGG ortholog group

Name of this ortholog: D-arabitol-phosphate dehydrogenase
KEGG ortholog K19648
Symbol: apdH, APDH
EC: 1.1.1.301
